Curated chemical-gene interactions, Comparative Toxicogenomics Database
Organism: Fundulus heteroclitus

The compound results in decreased expression of protein:
- CFTR (PMID 17038445)
- SGK1 (PMID 20207026)

The compound results in increased expression of mRNA:
- IGF1, IGFBP1 (PMID 30729860)

The compound results in increased expression of:
- ABCC2 (PMID 18020683)

The compound results in decreased activity of protein:
- CFTR (PMID 17038445)

The compound results in decreased expression of mRNA:
- SGK1 (PMID 20207026)

Interactions in context:
- AQP3B protein results in increased transport of the compound (PMID 22323512)
- the compound inhibits the reaction [CFTR protein results in increased secretion of Chlorides] (PMID 17038445)
- the compound inhibits the reaction [SGK1 protein results in increased activity of CFTR protein] (PMID 20207026)
- the compound results in decreased expression of and affects the localization of CFTR protein (PMID 20207026)
- the compound results in increased ubiquitination of and results in increased degradation of CFTR protein (PMID 20207026)

Effects on cell and tissue processes:
- the compound results in decreased cell population proliferation, in Intestines (PMID 30729860)

Compound: Arsenic (MeSH D001151)
